Target: ZNF385B
Organism: Homo sapiens
Identifier: Q569K4
Protein name: Zinc finger protein 385B

Regulation collected from pathway and interaction resources:
- CREB1 (Cyclic AMP-responsive element-binding protein 1) activates ZNF385B [SPIKE; PMID 20864035]
- AR (Androgen receptor) regulates transcription of ZNF385B [ARACNe-GTEx, HTRIdb, ReMap, DoRothEA confidence C; PMID 20610535]

Intercellular roles and location: intracellular